Caption: The glucose receptor Gpr1 and multiple effectors associated with the perception of glucose, control the mating response in S. cerevisiae. (A) Different components of the pheromone response (right) and the glucose sensing (left) pathways in Saccharomyces cerevisiae. (B) At low glucose levels, a metabolic response attenuates the activation of the MAPK pheromone response pathway. Illustration created with BioRender.com
Paper: The role of fungal G protein-coupled receptors in interspecies cell–cell communication. Giovanni Schiesaro, et al. FEMS Microbiol Rev. 2026;50(NA). PMC13308352, F2
Pathway figure: Glucose receptor Gpr1 and multiple effectors associated with the perception of glucose, control the mating response in S
